EC 2.7.7.6: DNA-directed RNA polymerase (BRENDA) (part 1 of 10)
Reaction: nucleoside triphosphate + RNAn = diphosphate + RNAn+1
Class: Transferases > Transferring phosphorus-containing groups > Nucleotidyltransferases
Synonyms: C RNA formation factors, chloroplast soluble RNA polymerase, deoxyribonucleic acid-dependent ribonucleic acid polymerase, DNA-dependent ribonucleate nucleotidyltransferase, DNA-dependent RNA nucleotidyltransferase, DNA-dependent RNA polymerase, DNA-dependent RNA polymerase I, DNA-dependent RNA polymerase III, DNA-dependent RNA polymerases, DNA-dependent RNAP, h-mtRNAP, K1E RNAP, mitochondrial RNA polymerase, mitoRNAP, More, mtRNAP, multi-subunit RNA polymerase, nucleotidyltransferase, ribonucleate, plastid RNA polymerase, plastid-encoded polymerase, plastid-encoded RNA polymerase, Pol I, Pol II, pol III, Pol IIIalpha, Pol IIIbeta, Pol IV, Pol V, polI, PolIII, POLRMT, ribonucleate nucleotidyltransferase, ribonucleate polymerase, ribonucleic acid formation factors, C, ribonucleic acid nucleotidyltransferase, ribonucleic acid polymerase, ribonucleic acid transcriptase, ribonucleic polymerase, ribonucleic transcriptase, RNA formation factors, C, RNA nucleotidyltransferase, RNA nucleotidyltransferase (DNA-directed), RNA pol III, RNA polymerase, RNA polymerase core enzyme, RNA polymerase I, RNA polymerase II, RNA polymerase II complex, RNA polymerase III, RNA polymerase III complex, RNA transcriptase, RNAP, RNAP core enzyme, RNAP I, RNAP II, RNAP III, RNAP sigma70, RNAP-II, RNAP2, RNAPII, RPO, rpo1N, Rpo41, RpoA, RpoD, RpoS, RpoT, Saci_0834, sigma38 RNA polymerase, sigmaS-containing RNA polymerase, T7 RNA polymerase, T7 RNAP, T7-like RNA polymerase, Taq polymerase, transcriptase

Protein in Escherichia coli: studied in [Zalenskaya 1990, Sethi 1971, Imburgio 2002, Callaci 1998, Kuhlman 2004, Tan 2005, King 2004, Skoblov 2005, Chopra 2007, Zenkin 2006, Gralla 2008, Menche 2009, Svetlov 2009, Paschal 2008, Helmann 2009, Agarwal 2008, Kwapisz 2008, Haupenthal 2012, Pesavento 2012, Kang 2020, Fujita 2016, Ooi 2018]; rpoC (P0A8T7), rpoB (P0A8V2), rpoA (P0A7Z4) (DNA-directed RNA polymerase subunits beta, beta', and alpha encoded by genes rpoC, rpoB, and rpoA; genes rpoC, rpoB, and rpoA) [Abe 2016]; strains JCB387 and M182 [Singh 2013]; rpoC (P0A8T7), rpoB (P0A8V2), rpoA (P0A7Z4), rpoZ (P0A800) (P0A8T7: rpoC, DNA-directed RNA polymerase subunit beta, P0A8V2: rpoB, DNA-directed RNA polymerase subunit beta, P0A7Z4: rpoA, DNA-directed RNA polymerase subunit alpha, P0A800: rpoZ, DNA-directed RNA polymerase subunit omega) [Glyde 2018]
Natural substrates and products in Escherichia coli: nucleoside triphosphate + RNAn -> diphosphate + RNAn+1 (enzyme is responsible for transcription in bacteria) [Chopra 2007]; nucleoside triphosphate + RNAn -> diphosphate + RNAn+1 (a kind of transcription complex is formed during RNA polymerase catalysed synthesis of the M13 bacteriophage replication primer. The complex contains an overextended RNADNA hybrid bound in the RNA-polymerase through that is normally occupied by downstream double-stranded DNA, thus leaving the 30 end of the RNA available for interaction with DNA polymerase) [Zenkin 2006]; nucleoside triphosphate + RNAn -> diphosphate + RNAn+1 (regulation by anions, overview) [Gralla 2008]; multi-subunit DNA-dependent RNA polymerases synthesize RNA molecules thousands of nucleotides long. The reiterative reaction of nucleotide condensation occurs at rates of tens of nucleotides per second, invariably linked to the translocation of the enzyme along the DNA template, or threading of the DNA and the nascent RNA molecule through the enzyme. Reiteration of the nucleotide addition/translocation cycle without dissociation from the DNA and RNA requires both isomorphic and metamorphic conformational flexibility of a magnitude substantial enough to accommodate the requisite molecular motions [Svetlov 2009]; nucleoside triphosphate + RNAn -> diphosphate + RNAn+1 (template is DNA) [Paschal 2008]; nucleoside triphosphate + RNAn -> diphosphate + RNAn+1 (RNAP is an exceptionally complex enzyme that can be thought of as the engine of gene expression, synthesis of RNA transcripts of many thousands of nucleotides without dissociation. Energy, in the form of nucleoside triphosphates, fuels the synthesis of an RNA polymer complementary to specific regions of the DNA template. Like all macromolecular synthesis, RNA synthesis can be divided into three general phases: initiation, elongation, and termination. Importantly, each of these phases can be a target of regulation. Promoter recognition, binding at the extended promoter recognition region, and transcript initiation, RNAP prefers to initiate transcription within a narrow window located between 6 and 9 bp downstream of the -10 element, promoter clearance and elongation, termination and recycling, mechanisms and regulation , overview. The process of start site selection can be governed by the availability of either the +1 or the +2 NTP, depending on the promoter) [Helmann 2009]; RNA polymerase binds multiple sites in the ehxCABD gene regulatory region. At the Escherichia coli ehxCABD operon, RNA polymerase is unable to distinguish between the promoter -10 element and similar overlapping sequences. RNA polymerase competes with itself for binding to AT-rich sequences overlapping PehxCABD, correct positioning of RNA polymerase at PehxCABD requires H-NS [Singh 2013]
Substrates and products in Escherichia coli: nucleoside triphosphate + RNAn -> diphosphate + RNAn+1 (the enzyme requires DNA as template) [Zalenskaya 1990, Sethi 1971, Imburgio 2002, Callaci 1998]; d(Ap4T) + RNAn -> ? (primer elongation) [Skoblov 2005]; d(TP4C) + RNAn -> ? (primer elongation) [Skoblov 2005]; d(Tp4G) + RNAn -> ? (primer elongation) [Skoblov 2005]; d(Tp4T) + RNAn -> ? (primer elongation) [Skoblov 2005]; dTTP + RNAn -> ? (primer elongation) [Skoblov 2005]; dinucleoside teraphosphates are more potent substrates than dinucleoside triphosphates and dinucleoside pentaphosphates [Skoblov 2005]; nucleoside triphosphate + RNAn -> diphosphate + RNAn+1 [Chopra 2007, Helmann 2009]; nucleoside triphosphate + RNAn -> diphosphate + RNAn+1 (template is supercoiled DNA) [Gralla 2008]; RNAP adds nucleotides to the 3'-end of the growing RNA and translocates reiteratively, in single nucleotide steps. Translocation mechanism models, concerning conformational changes, allosteric effects and isomerization, and model evaluation, overview [Svetlov 2009]; the core enzyme, which lacks the sigma subunit, synthesizes short transcripts relatively uniformly on the DNA template in the presence of high concentrations of random primers and low NTP concentrations [Paschal 2008]; nucleoside triphosphate + RNAn -> diphosphate + RNAn+1 (template is DNA, native or denatured, method evaluation: specificity and extent of transcription depends strongly on the quality of the DNA preparation, the strength of the promoter and terminator sequences, and the kind and concentration of mono- and divalent cations in the reaction mixture) [Paschal 2008]; dsDNA templates used for activity are T7A1_763, T7A1_437, T7A1_149, pcDNA3.1, pGEM, T-phage DNA, Escherichia coli DNA, calf thymus DNA, poly(dA-dT), and Kool NC-45 [Haupenthal 2012]; the subunits interact with recombinant His6-tagged CedA, a multi-copy suppressor which represses the dnaAcos inhibition of cell division. Determination of the binding site of CedA for RNA polymerase. The N-terminus of CedA is necessary for a tight interaction [Abe 2016]
Metals and ions in Escherichia coli: Mg2+ (the active center of the enzyme involves a symmetrical pair of Mg2+ ions that switch roles in synthesis and degradation. One ion is retained permanently and the other is recruited ad hoc for each act of catalysis. The weakly bound Mg2+ is stabilized in the active center in different modes depending on the type of reaction: during synthesis by the beta,gamma-phosphates of the incoming substrate and during hydrolysis by the phosphates of a non-base-paired nucleoside triphosphate) [Imburgio 2002]; Zinc (a conserved zinc binding domain in the largest subunit of DNA-dependent RNA polymerase modulates intrinsic transcription termination and antitermination but does not stabilize the elongation complex) [King 2004]; Mg2+ [Gralla 2008]; K+ (activates) [Paschal 2008]; Mg2+ (required) [Paschal 2008, Singh 2013]
Activators (+) in Escherichia coli: glutamate (glutamate remodels the sigma38 transcription complex for activation. Accumulation of the simple signaling molecule glutamate can reprogram RNA polymerase in vitro without the need for specific protein receptors. During osmotic activation, glutamate appears to act as a Hofmeister series osmolyte to facilitate promoter escape. Escape is accompanied by a remodeling of the key interaction between the sigma38 stress protein and the beta-flap of the bacterial core RNA polymerase. This activation event contrasts with the established mechanism of inhibition in which glutamate, by virtue of its electrostatic properties, helps to inhibit binding to ribosomal promoters after osmotic shock) [Gralla 2008]; potassium acetate (activates) [Gralla 2008]; potassium aspartate (activates) [Gralla 2008]; potassium chloride (activates) [Gralla 2008]; potassium glutamate (activates highly, role of potassium ion in the activation of osmotic transcription) [Gralla 2008]; potassium nitrate (activates) [Gralla 2008]; interaction of elongation factors with RNAP, such as NusG and RfaH, affects the frequency and duration of pausing during transcription [Helmann 2009]; Rho (in response to the Rho termination factor, RNA synthesis ceases and the completed transcript is released) [Helmann 2009]; sigma factor (a dissociable specificity sigma factor, regulated by factors such as anti-sigma factors, which can sequester r factors and prevent core association, and possibly by factors that enhance sigma-core association) [Helmann 2009]; sigma70 (the sigma factor increases the transcription efficiency of templates with nonphysiological nonprokaryotic promoters) [Haupenthal 2012]; RNAP contains the vegetative sigma subunit sigma70 (RpoD) and/or the flagellar sigma factor sigma28 (FliA) [Pesavento 2012]; histone-like nucleoid structuring protein (i.e. H-NS, H-NS stimulates transcription from the F3 fragment, it can facilitate specific DNA-binding by RNA polymerase in AT-rich gene regulatory regions. Correct positioning of RNA polymerase at PehxCABD requires H-NS. Footprint of RNA polymerase (s70 RC461-FeBABE) interactions with -10 elements in the ehxCABD regulatory region in the presence of H-NS, overview) [Singh 2013]
Inhibitors (-) in Escherichia coli: 1-[2-[3-(4-Chloro-3-trifluoromethylphenyl)ureido]-4-trifluoromethyl phenoxy]-4,5-dichlorobenzene sulfonic acid [Sethi 1971]; actinomycin [Sethi 1971]; amanitin [Sethi 1971]; aureolic acid [Sethi 1971]; chromomycin [Sethi 1971]; Cinerubin B [Sethi 1971]; Cordycepin triphosphate [Sethi 1971]; daunomycin [Sethi 1971]; echinomycin [Sethi 1971]; Eruticulomycin A [Sethi 1971]; Ethidium bromide [Sethi 1971]; Exotoxin of Bacillus thuringiensis [Sethi 1971]; heparin [Sethi 1971]; Isoquinocyclin [Sethi 1971]; Nogalamycin [Sethi 1971]; Olivomycin [Sethi 1971]; proflavin sulfate [Sethi 1971]; rifampicin [Sethi 1971]; Streptolydigin [Sethi 1971, Chopra 2007]; streptovaricin [Sethi 1971]; RBL-1 (oligonucleotide, efficiently inhibits) [Tan 2005]; d(Ap4C) (d(Ap4T), d(Ap4C) and d(Ap4G) inhibit the incorporation of dATP into DNA less effectively than d(Ap4T), d(Tp4T) and d(Tp4C) the dTTP incorporation) [Skoblov 2005]; d(Ap4G) (d(Ap4T), d(Ap4C) and d(Ap4G) inhibit the incorporation of dATP into DNA less effectively than d(Ap4T), d(Tp4T) and d(Tp4C) the dTTP incorporation) [Skoblov 2005]; d(Ap4T) (d(Ap4T), d(Ap4C) and d(Ap4G) inhibit the incorporation of dATP into DNA less effectively than d(Ap4T), d(Tp4T) and d(Tp4C) the dTTP incorporation) [Skoblov 2005]; d(Tp4C) (d(Ap4T), d(Ap4C) and d(Ap4G) inhibit the incorporation of dATP into DNA less effectively than d(Ap4T), d(Tp4T) and d(Tp4C) the dTTP incorporation) [Skoblov 2005]; d(Tp4T) (d(Ap4T), d(Ap4C) and d(Ap4G) inhibit the incorporation of dATP into DNA less effectively than d(Ap4T), d(Tp4T) and d(Tp4C) the dTTP incorporation) [Skoblov 2005]; ABI-1131 [Chopra 2007]; CBR-703 [Chopra 2007]; corallopyronin A [Chopra 2007]; GE-23077-A [Chopra 2007]; GE-23077-B [Chopra 2007]; lipiarmycin [Chopra 2007, Haupenthal 2012]; despite relatively high overall sequence and structural homology between bacterial and mammalian core RNAP enzymes, there are sufficient differences between the enzyme classes for exploitation in the discovery of selective bacterial inhibitors [Chopra 2007]; myxopyronin A [Chopra 2007]; rifabutin [Chopra 2007]; rifalazil [Chopra 2007]; ripostatin A [Chopra 2007]; SB-2 [Chopra 2007]; sorangicin A [Chopra 2007]; ureidothiophene [Chopra 2007]; etnangien (from the myxobacterium Sorangium cellulosum, a poly-unsaturated 22-membered polyketide macrolide, inhibits bacterial RNA polymerase, shows no cross-resistance to rifampicin, poor inhibition) [Menche 2009]; etnangien methyl ester (weak inhibition) [Menche 2009]
Inhibitors (-) in Escherichia coli: synthesis of simplified etnangien analogues and analysis of their antimicrobial activities, overview [Menche 2009]; (S)-2-((1-amino-1-oxo-3-phenylpropan-2-ylamino)methyl)-3-(4-amino phenoxy)-5-methoxy phenyl acetate [Agarwal 2008]; (S)-2-((1-amino-1-oxo-3-phenylpropan-2-ylamino)methyl)-5-methoxy-3-(4-nitrophenoxy)phenyl acetate [Agarwal 2008]; (S)-2-((1-amino-3-(4-hydroxyphenyl)-1-oxopropan-2-ylamino)methyl)-3-(4-aminophenoxy)-5-methoxyphenyl acetate [Agarwal 2008]; (S)-2-((1-amino-3-(4-hydroxyphenyl)-1-oxopropan-2-ylamino)methyl)-5-methoxy-3-(4-nitrophenoxy)phenyl acetate [Agarwal 2008]; 1,3-dimethoxy-5-(4-nitrophenoxy) benzene [Agarwal 2008]; 2,4-dimethoxy-6-(4-nitrophenoxy) benzaldehyde [Agarwal 2008]; 2-([[(1S)-2-amino-1-(4-hydroxybenzyl)-2-oxoethyl]amino]methyl)-5-methoxy-3-(4-nitrophenoxy)phenyl acetate [Agarwal 2008]; 2-acetyl-3-hydroxy-5-methoxyphenyl acetate [Agarwal 2008]; 2-acetyl-5-methoxy-3-(4-nitrophenoxy)phenyl acetate [Agarwal 2008]; 2-formyl-5-methoxy-3-(4-nitrophenoxy)phenyl acetate [Agarwal 2008]; 2-hydroxy-4-methoxy-6-(4-nitrophenoxy) benzaldehyde [Agarwal 2008]; 4-[2-([[(1S)-2-amino-1-(4-hydroxybenzyl)ethyl]amino]methyl)-5-methoxy-3-(2-oxopropyl)benzyl]benzaldehyde [Agarwal 2008]; CBR703 (the IC50s values are significantly decreased with template Kool NC-45, or increased with template poly(dA-dT)) [Haupenthal 2012]; corallopyronin (inhibition is not affected by template Kool NC-45) [Haupenthal 2012]; the use of dsDNA templates containing classical promoters has only a negligible effects on the potency of enzyme inhibitors [Haupenthal 2012]; myxopyronin (an alpha-pyrone antibiotic, targets the RNAP switch region, which is the hinge that mediates opening and closing of the RNAP active-center cleft. Lower values for inhibition by myxopyronin in the presence of template Kool NC-45) [Haupenthal 2012]; FLiZ antagonize sigmaS-dependent gene expression in Escherichia coli. FliZ is an abundant DNA-binding protein and a global regulatory protein under the control of the flagellar master regulator FlhDC. It inhibits gene expression mediated by sigmaS by recognizing operator sequences that resemble the -10 region of sigmaS-dependent promoter. FLiZ plays a pivotal role in the decision between alternative life-styles, i.e. FlhDC-controlled flagellum-based motility or pS-dependent curli fimbriae-mediated adhesion and biofilm formation. FliZ is a global repressor with a DNA sequence specificity overlapping that of sigmaScontaining RNA polymerase, mechanism, overview [Pesavento 2012]
Inhibitors (-) in Escherichia coli: protein gp76 (the Thermus phage protein gp76 inhibits Escherichia coli RNAP highlighting the template-DNA binding site as a target site for developing antibacterial agents) [Ooi 2018]
KM in Escherichia coli: 0.0004 mM for dTTP [Skoblov 2005]; 0.00072 mM for d(Tp4T) [Skoblov 2005]; 0.00174 mM for d(Tp4G) [Skoblov 2005]; 0.00211 mM for d(Ap4T) [Skoblov 2005]; 0.00222 mM for d(Tp4C) [Skoblov 2005]
Specific activity in Escherichia coli: assay for RNA polymerase activity that uses the dye RiboGreen to detect transcripts by fluorescence and is thus free of the expense, short shelf life, and high handling costs of radioisotopes. The method is relatively quick and can be performed entirely in microplate formate, allowing for the processing of dozens to hundreds of samples in parallel [Kuhlman 2004]
Function in Escherichia coli: malfunction (reverse translocation, i.e. backtracking, by a distance of one or more nucleotides disrupts the configuration of the catalytic center, leading to a temporary, spontaneously resolved, halt of the RNAP, called pausing, or to a transition into an irreversible arrested state. The latter can be restored to functionality by the endonucleolytic cleavage of the RNA or by pushing the backtracked complex from behind. Non-backtracked paused complexes are also described for bacterial RNAPs, where addition of the incoming NTP is hindered owing to isomerization of the active site into an inactive conformation) [Svetlov 2009]; physiological function (RNAP is an exceptionally complex enzyme that can be thought of as the engine of gene expression) [Helmann 2009]; structure-based analysis of the evolution of archaeal and eukaryotic DNA-dependent RNA polymerases, overview [Kwapisz 2008]; physiological function (the enzyme activates genes for high affinity nutrient scavenging and motility) [Pesavento 2012]; physiological function (the enzyme subunits interact with CedA, a multi-copy suppressor which represses the dnaAcos inhibition of cell division. DnaAcos is a mutant of the initiator DnaA that causes overinitiation of chromosome replication in Escherichia coli resulting in inhibition of cell division. Determination of the binding site of CedA for RNA polymerase and examination of the binding functions involved in cell division reactivation) [Abe 2016]; physiological function (gene transcription is carried out by multi-subunit RNA polymerase. Transcription initiation is a dynamic multi-step process that involves the opening of the double-stranded DNA to form a transcription bubble and delivery of the template strand deep into the RNAP for RNA synthesis. Transcription bubble is stabilized by a helix separating the two DNA strands) [Glyde 2018]; a single-molecule fluorescence assay is established to study bacterial transcription termination dynamics [Kang 2020]; studies on the transcription mechanism show transcription reinitiation by recycling RNA polymerase that diffuses on DNA after releasing terminated RNA [Kang 2020]; physiological function (transcriptional bursting is caused by interplay between RNA polymerases on DNA) [Fujita 2016]; drug target (the template-DNA binding site is a target site for developing antibacterial agents) [Ooi 2018]; RNA polymerase is a major target of gene regulation [Ooi 2018]
Variants in Escherichia coli: E813A/D814A (significantly decreased elongation rate, the mutation changes the effect of diphosphate on the 3'-5'-exonuclease reaction, whose addition stimulates the production of UMP through hydrolysis rather than of UTP through diphosphorolysis. The mutation makes the 3'-exonuclease activity independent of TTP. The mutation changes the response of TEC to diphosphate: instead of causing diphosphorolysis it stimulates the exonuclease reaction) [Imburgio 2002]; N458A (significantly decreased elongation rate) [Imburgio 2002]; R1106A (significantly decreased elongation rate, enhanced exonuclease activity) [Imburgio 2002]; C70A/C72H/C85A/C88H (mutant enzyme is defective in intrinsic termination and antitermination in vitro. Mutation likely causes a recessive-lethal phenotype) [King 2004]; C70H (mutant enzyme terminates more poorly than wild-type enzyme on put(-) templates, and responds weakly on put. Mutation likely causes a recessive-lethal phenotype) [King 2004]; C72H (mutant enzyme terminates more poorly than wild-type enzyme on put(-) templates, and responds weakly on put. Mutation likely causes a recessive-lethal phenotype) [King 2004]; C85H (mutant enzyme terminates more poorly than wild-type enzyme on put(-) templates, and responds weakly on put. Mutation likely causes a recessive-lethal phenotype) [King 2004]; del70-88insGGGG (mutant enzyme terminates more poorly than wild-type enzyme on put(-) templates, and responds weakly on put. Mutation likely causes a recessive-lethal phenotype) [King 2004]; del74-84insGGGG (mutant enzyme terminates more poorly than wild-type enzyme on put(-) templates, and responds weakly on put. Mutation likely causes a recessive-lethal phenotype) [King 2004]
Subunits in Escherichia coli: betax,beta,sigma,alpha, x * 160000 + x * 145000 + x * 85000 + x * 40000, SDS-PAGE [Sethi 1971]; dimer-monomer formation is reversible and the equilibrium depends on the ionic strength of the medium. At high ionic strength the enzyme dissociates to a monomeric form [Sethi 1971]; binding of the sigma70 subunit to the core enzyme induces conformational changes in a single-stranded DNA binding region of the protein. As a consequence of these conformational changes, sigma70 subunit gains the specificity for the nontemplate strand of the melted region in the open complex [Callaci 1998]; the core of the procaryotic RNAP comprises five subunits [Chopra 2007]; conformational plasticity of the active center and importance of the bridge helix structure for enzyme activity, overview [Svetlov 2009]; pentamer (subunits structure alpha2betabeta'sigmaomega) [Paschal 2008]; multimer (bacterial RNAP is a multisubunit enzyme and consists of a core polymerase containing the beta, beta' , and two alpha subunits, together with one or more omega subunits, and a dissociable specificity factor sigma) [Helmann 2009]; secondary structure and organization of multi-subunit DNA-dependent RNA polymerases, overview. The Rpb8/G RNA polymerase subunit is restricted to eukaryotes and Crenarchaea [Kwapisz 2008]; RNAP contains the vegetative sigma subunit sigma70 (RpoD) and/or the flagellar sigma factor sigma28 (FliA) [Pesavento 2012]
Molecular weight in Escherichia coli: 40000 Da (betax,beta,sigma,alpha, x * 160000 + x * 145000 + x * 85000 + x * 40000, SDS-PAGE) [Sethi 1971]; 85000 Da (betax,beta,sigma,alpha, x * 160000 + x * 145000 + x * 85000 + x * 40000, SDS-PAGE) [Sethi 1971]; 145000 Da (betax,beta,sigma,alpha, x * 160000 + x * 145000 + x * 85000 + x * 40000, SDS-PAGE) [Sethi 1971]; 160000 Da (betax,beta,sigma,alpha, x * 160000 + x * 145000 + x * 85000 + x * 40000, SDS-PAGE) [Sethi 1971]; 480000 Da (about) [Paschal 2008]
pH optimum in Escherichia coli: 7.9 (assay at) [Gralla 2008, Singh 2013]; 8 (assay at) [Paschal 2008]
Temperature optimum in Escherichia coli: 37 °C (assay at) [Gralla 2008, Paschal 2008]
Cloning in Escherichia coli: the genes rpoA, rpoB and rpoC which encode the RNA polymerase, alpha-, beta- and betasubunits, respectively, have been individually placed on expression plasmids under control of the bacteriophage T7 promoter. Induction of the T7 RNA polymerase gene in hist cells harbouring each of the three plasmids, results in the extensive overproduction of the three polypeptides [Zalenskaya 1990]
Application in Escherichia coli: analysis (assay for RNA polymerase activity that uses the dye RiboGreen to detect transcripts by fluorescence and is thus free of the expense, short shelf life, and high handling costs of radioisotopes. The method is relatively quick and can be performed entirely in microplate formate, allowing for the processing of dozens to hundreds of samples in parallel) [Kuhlman 2004]; medicine (the enzyme is a promising target for the discovery of new antimicrobial agents) [Chopra 2007]; synthesis (the enzyme is useful for in vitro transcription reactions to produce preparative quantities of transcribed RNA and labeled RNA probes, method evaluation, overview) [Paschal 2008]
Names used in Escherichia coli: DNA-dependent RNA polymerase [Kuhlman 2004, Tan 2005, Svetlov 2009, Paschal 2008, Kwapisz 2008]; RNAP [Chopra 2007, Svetlov 2009, Helmann 2009, Agarwal 2008, Haupenthal 2012, Pesavento 2012, Glyde 2018, Kang 2020, Fujita 2016, Ooi 2018]; RNAP sigma70 [Zenkin 2006]; RNA polymerase [Gralla 2008, Menche 2009, Svetlov 2009, Helmann 2009, Agarwal 2008]; sigma38 RNA polymerase [Gralla 2008]; Pol I [Kwapisz 2008]; Pol II [Kwapisz 2008]; pol III [Kwapisz 2008]; sigmaS-containing RNA polymerase [Pesavento 2012]

References:
[Zalenskaya 1990] Zalenskaya, K.; Lee, J.; Gujuluva, C.N.; Shin, Y.K.; Slutsky, M.; Goldfarb, A. Recombinant RNA polymerase: inducible overexpression, purification and assembly of Escherichia coli rpo gene products (1990), Gene, 89, 7-12.
[Sethi 1971] Sethi, V.S. Structure and function of DNA-dependent RNA-polymerase (1971), Prog. Biophys. Mol. Biol., 23, 67-101.
[Imburgio 2002] Imburgio, D.; Anikin, M.; McAllister, W.T. Effects of substitutions in a conserved DX2GR sequence motif, found in many DNA-dependent nucleotide polymerases, on transcription by T7 RNA polymerase (2002), J. Mol. Biol., 319, 37-51.
[Callaci 1998] Callaci, S.; Heyduk, T. Conformation and DNA binding properties of a single-stranded DNA binding region of sigma 70 subunit from Escherichia coli RNA polymerase are modulated by an interaction with the core enzyme (1998), Biochemistry, 37, 3312-3320.
[Kuhlman 2004] Kuhlman, P.; Duff, H.L.; Galant, A. A fluorescence-based assay for multisubunit DNA-dependent RNA polymerases (2004), Anal. Biochem., 324, 183-190.
[Tan 2005] Tan, X.X.; Chen, Y. A novel genomic approach identifies bacterial DNA-dependent RNA polymerase as the target of an antibacterial oligodeoxynucleotide, RBL1 (2005), Biochemistry, 44, 6708-6714.
[King 2004] King, R.A.; Markov, D.; Sen, R.; Severinov, K.; Weisberg, R.A. A conserved zinc binding domain in the largest subunit of DNA-dependent RNA polymerase modulates intrinsic transcription termination and antitermination but does not stabilize the elongation complex (2004), J. Mol. Biol., 342, 1143-1154.
[Skoblov 2005] Skoblov, A.Y.; Sosunov, V.V.; Victorova, L.S.; Skoblov, Y.S.; Kukhanova, M.K. Substrate properties of dinucleoside 5',5''-oligophosphates in the reactions catalyzed by HIV reverse transcriptase, E. coli DNA polymerase I, and E. coli RNA polymerase (2005), Russ. J. Bioorg. Chem., 31, 48-57.
[Chopra 2007] Chopra, I. Bacterial RNA polymerase: a promising target for the discovery of new antimicrobial agents (2007), Curr. Opin. Investig. Drugs, 8, 600-607.
[Zenkin 2006] Zenkin, N.; Naryshkina, T.; Kuznedelov, K.; Severinov, K. The mechanism of DNA replication primer synthesis by RNA polymerase (2006), Nature, 439, 617-620.
[Gralla 2008] Gralla, J.D.; Huo, Y.X. Remodeling and activation of Escherichia coli RNA polymerase by osmolytes (2008), Biochemistry, 47, 13189-13196.
[Menche 2009] Menche, D.; Li, P.; Irschik, H. Design, synthesis and biological evaluation of simplified analogues of the RNA polymerase inhibitor etnangien (2009), Bioorg. Med. Chem. Lett., 20, 939-941.
[Svetlov 2009] Svetlov, V.; Nudler, E. Macromolecular micromovements: how RNA polymerase translocates (2009), Curr. Opin. Struct. Biol., 19, 701-707.
[Paschal 2008] Paschal, B.M.; McReynolds, L.A.; Noren, C.J.; Nichols, N.M. RNA polymerases (2008), Curr. Protoc. Mol. Biol., Chapter 3, Unit3.8.
[Helmann 2009] Helmann, J.D. RNA polymerase: a nexus of gene regulation (2009), Methods, 47, 1-5.
[Agarwal 2008] Agarwal, A.; Johnson, A.; Fishwick, C. Synthesis of de novo designed small-molecule inhibitors of bacterial RNA polymerase (2008), Tetrahedron, 64, 10049-10054.
[Kwapisz 2008] Kwapisz, M.; Beckouet, F.; Thuriaux, P. Early evolution of eukaryotic DNA-dependent RNA polymerases (2008), Trends Genet., 24, 211-215.
[Haupenthal 2012] Haupenthal, J.; Huesecken, K.; Negri, M.; Maurer, C.K.; Hartmann, R.W. Influence of DNA template choice on transcription and inhibition of Escherichia coli RNA polymerase (2012), Antimicrob. Agents Chemother., 56, 4536-4539.
[Pesavento 2012] Pesavento, C.; Hengge, R. The global repressor FliZ antagonizes gene expression by sigmaS-containing RNA polymerase due to overlapping DNA binding specificity (2012), Nucleic Acids Res., 40, 4783-4793.
[Abe 2016] Abe, Y.; Fujisaki, N.; Miyoshi, T.; Watanabe, N.; Katayama, T.; Ueda, T. Functional analysis of CedA based on its structure: residues important in binding of DNA and RNA polymerase and in the cell division regulation (2016), J. Biochem., 159, 217-223.
[Singh 2013] Singh, S.S.; Grainger, D.C. H-NS can facilitate specific DNA-binding by RNA polymerase in AT-rich gene regulatory regions (2013), PLoS Genet., 9, e1003589.
[Glyde 2018] Glyde, R.; Ye, F.; Jovanovic, M.; Kotta-Loizou, I.; Buck, M.; Zhang, X. Structures of bacterial RNA polymerase complexes reveal the mechanism of DNA loading and transcription initiation (2018), Mol. Cell, 70, 1111-1120 .
[Kang 2020] Kang, W.; Ha, K.S.; Uhm, H.; Park, K.; Lee, J.Y.; Hohng, S.; Kang, C. Transcription reinitiation by recycling RNA polymerase that diffuses on DNA after releasing terminated RNA (2020), Nat. Commun., 11, 450 .
[Fujita 2016] Fujita, K.; Iwaki, M.; Yanagida, T. Transcriptional bursting is intrinsically caused by interplay between RNA polymerases on DNA (2016), Nat. Commun., 7, 13788 .
[Ooi 2018] Ooi, W.Y.; Murayama, Y.; Mekler, V.; Minakhin, L.; Severinov, K.; Yokoyama, S.; Sekine, S.I. A Thermus phage protein inhibits host RNA polymerase by preventing template DNA strand loading during open promoter complex formation (2018), Nucleic Acids Res., 46, 431-441 .